# L-2-aminohexanoate:2-oxoglutarate aminotransferase
KEGG reaction R03053

## Equation
L-Norleucine + 2-Oxoglutarate <=> 2-Oxohexanoic acid + L-Glutamate

## Compounds
* L-Glutamate (C00025, C5H9NO4)
* 2-Oxoglutarate (C00026, C5H6O5)
* 2-Oxohexanoic acid (C00902, C6H10O3)
* L-Norleucine (C01933, C6H13NO2)

## Substrate-product pairs
* L-Glutamate / 2-Oxoglutarate (RC00006)
* 2-Oxohexanoic acid / L-Norleucine (RC00006)

## Enzymes
* 2-aminohexanoate transaminase (EC 2.6.1.67)

## Cross-references
* RHEA: 23603
